fumarate reductase (quinol) (EC 1.3.5.4): catalytic mechanism

Fumarate respiration is the most commonly occurring type of anaerobic respiration with fumarate acting as a terminal electron acceptor. The physiological reductant is unknown, but evidence indicates that flavocytochrome c participates in electron transfer from formate to fumarate and possibly also to trimethylamine oxide (TMAO). In Shewanella species, fumarate reductase is a soluble periplasmic, tetaheme, FAD-containing enzyme called flavocytochrome c3 (Fcc3). Fumarate reductases, which catalyse the interconversion of fumarate and succinate are known to be membrane bound in bacteria although soluble versions also exist in yeast, procyclic Trypanosoma brucei and several Shewanella species. The active site is located in the centre of the protein, at the interface between the three catalytic domains. Catalysis in the soluble fumarate reductase is essentially unidirectional (from fumarte to succinate).
Reference protein: Fumarate reductase (cytochrome), fccA (Q07WU7) of Shewanella frigidimarina (strain NCIMB 400)
Reaction: fumarate(2-) (CHEBI:29806) + menaquinol (CHEBI:18151) => succinate(2-) (CHEBI:30031) + menaquinone (CHEBI:16374)

Catalytic residues:
- His529 (His504 in PDB 1qjd chain A): electrostatic stabiliser, proton acceptor, proton donor
- His530 (His505 in PDB 1qjd chain A): electrostatic stabiliser
- Arg569 (Arg544 in PDB 1qjd chain A, CATH 3.50.50.60): steric role
- Arg406 (Arg381 in PDB 1qjd chain A, CATH 3.90.700.10): proton acceptor, proton donor, proton relay
- His390 (His365 in PDB 1qjd chain A, CATH 3.90.700.10): increase acidity
- Glu403 (Glu378 in PDB 1qjd chain A, CATH 3.90.700.10): proton acceptor, proton donor, proton relay
- Arg427 (Arg402 in PDB 1qjd chain A, CATH 3.90.700.10): proton acceptor, proton donor

Mechanism proposal 1 (rating 3 of 3): On binding at the active site, the C1 carboxylate group of the fumarate substrate is polarised and twisted out of the planar configuration by closure of the clamp domain and the resulting steric constraints. The substrate carbonyl groups are polarised through interactions with surrounding charged residues, facilitating hydride transfer from N5 of reduced FAD to the substrate C2. The polar hydrogen bonding environment of the C4 carboxylate, as a result of interactions with His504, Arg544 and Arg402, polarises the C2-C3 bond of the substrate, causing C2 to become increasingly susceptible to nucleophilic attack and facilitating hydride transfer from N5 of the reduced flavin to the si face of the substrate. Concurrently, a proton is transferred to the substrate from His504. Arg402 acts as an acid catalyst, transferring a proton to the substrate as part of a proton delivery pathway involving Arg381 and Glu378, resulting in the formation of the product, succinate.
Step 1. The electron acceptors donates two electrons, through a chain of haem cofactors to the FAD cofactor, which deprotonates a base, probably water.
Step 2. FAD eliminates a hydride ion, which adds to fumarate with concomitant double bond rearrangement, the terminal carboxylate deprotonates His504.
Step 3. His504 deprotonates the newly formed hydroxyl group with concomitant deprotonation of Arg402, across the C=C.
Step 4. A proton relay chain through Glu378 and Arg381 to bulk solvent reprotonates Arg402.
Chemical components: bimolecular nucleophilic addition, hydride transfer, assisted keto-enol tautomerisation, electron relay, aromatic unimolecular elimination by the conjugate base, proton transfer
References: Engineering Water To Act as an Active Site Acid Catalyst in a Soluble Fumarate Reductase† (PMID:12356299); Role of His505 in the Soluble Fumarate Reductase fromShewanella frigidimarina† (PMID:12093271); The Tetraheme Cytochrome CymA Is Required for Anaerobic Respiration with Dimethyl Sulfoxide and Nitrite inShewanella oneidensis† (PMID:12899636); A twisted base? The role of arginine in enzyme-catalyzed proton abstractions (PMID:15581582); Identification of the Active Site Acid/Base Catalyst in a Bacterial Fumarate Reductase: A Kinetic and Crystallographic Study† (PMID:10978153); Electron-Transfer Mechanisms through Biological Redox Chains in Multicenter Enzymes (PMID:12010043); Kinetic and Crystallographic Analysis of the Key Active Site Acid/Base Arginine in a Soluble Fumarate Reductase† (PMID:11591148); Structural and mechanistic mapping of a unique fumarate reductase. (PMID:10581550); Structure and mechanism of the flavocytochrome c fumarate reductase of Shewanella putrefaciens MR-1. (PMID:10581551); Open conformation of a flavocytochrome c3 fumarate reductase. (PMID:10581549)
